indolidan
Cavia, Comparative Toxicogenomics Database, MeSH C050325

Indolidan results in decreased activity of protein:
- PDE3A (PMID 7687727)
